MC1568
Rattus norvegicus, Comparative Toxicogenomics Database, MeSH C577554

Interactions in context:
- MC1568 inhibits the reaction [Thimerosal results in increased cleavage of and results in increased activity of CASP3 protein] (PMID 27660204)
- MC1568 inhibits the reaction [Thimerosal results in increased expression of HDAC4 protein] (PMID 27660204)

Effects on cell and tissue processes:
- MC1568 inhibits the reaction [[Thimerosal results in increased cleavage of and results in increased activity of CASP3 protein] which results in increased activation of cysteine-type endopeptidase activity involved in apoptotic process], in Prefrontal Cortex, Neurons (PMID 27660204)
- MC1568 inhibits the reaction [[Thimerosal results in increased expression of HDAC4 protein] which results in decreased histone H4 acetylation], in Prefrontal Cortex, Neurons (PMID 27660204)
